Reaction: 2 H(+) (MNXM1) + 13'-hydroxy-alpha-tocotrienol (MNXM33318) + 2 O2 (MNXM735438) + 2 NADPH (MNXM738702) = 13'-carboxy-alpha-tocotrienol (MNXM33314) + 2 NADP(+) (MNXM5) + 3 H2O (WATER)
Mass and charge balanced.
Compounds:
- H(+) (MNXM1; mnx:PROTON), H, charge 1, SMILES [H+]
- 13'-hydroxy-alpha-tocotrienol (MNXM33318; chebi:145208), C29H44O3, charge 0, SMILES CC1=C(C)C2=C(CC[C@@](C)(CC/C=C(/C)CC/C=C(\C)CC/C=C(/C)CO)O2)C(C)=C1O
- O2 (MNXM735438; chebi:15379), O2, charge 0, SMILES O=O
- NADPH (MNXM738702; chebi:57783), C21H26N7O17P3, charge -4, SMILES NC(=O)C1=CN([C@@H]2O[C@H](COP(=O)([O-])OP(=O)([O-])OC[C@H]3O[C@@H](N4C=NC5=C4N=CN=C5N)[C@H](OP(=O)([O-])[O-])[C@@H]3O)[C@@H](O)[C@H]2O)C=CC1
- 13'-carboxy-alpha-tocotrienol (MNXM33314; chebi:139535), C29H42O4, charge 0, SMILES CC1=C(C)C2=C(CC[C@@](C)(CC/C=C(/C)CC/C=C(/C)CC/C=C(\C)C(=O)O)O2)C(C)=C1O
- NADP(+) (MNXM5; chebi:58349), C21H25N7O17P3, charge -3, SMILES NC(=O)C1=CC=C[N+]([C@@H]2O[C@H](COP(=O)([O-])OP(=O)([O-])OC[C@H]3O[C@@H](N4C=NC5=C4N=CN=C5N)[C@H](OP(=O)([O-])[O-])[C@@H]3O)[C@@H](O)[C@H]2O)=C1
- H2O (WATER; mnx:WATER), H2O, charge 0, SMILES [H]O[H]

The same reaction in each source database:
- BiGG: 3 H2O H2O + 2 Nicotinamide adenine dinucleotide phosphate + 13'-carboxy-alpha-tocotrienol = H+ + 2 Nicotinamide adenine dinucleotide phosphate - reduced + 2 O2 O2 + 13'-hydroxy-alpha-tocotrienol
- VMH: 2 O2 + h + 2 Nicotinamide adenine dinucleotide phosphate - reduced + 13-hydroxy-alpha-tocotrienol => 3 Water + 2 Nicotinamide adenine dinucleotide phosphate + 13-carboxy-alpha-tocotrienol

Names: RE3370

Source identifiers: BiGG RE3370C, BiGG RE3370R, VMH RE3370C, VMH RE3370R
MetaNetX MNXR103886
